Automatic matches of the figure's words to Homo sapiens gene names (unchecked): SHMT2, IDH1, IDH2, MTHFD1, MTHFD2, ALDH1L2, MTHFD1L
Automatic matches of the figure's words to Mus musculus gene names (unchecked): thf, Shmt2, Idh1, Idh2, Mthfd1, Mthfd2, Aldh1l2, Mthfd1l

Caption: (A) The increase in mitochondrial ROS that occurs when tumor cells are grown as spheroids can be mitigated by the concerted actions of IDH1 (1) and IDH2 (2), located in the cytoplasm and mitochondrion, respectively. Specifically, within the cytoplasm, IDH1 catalyzes the reductive carboxylation of α-ketoglutarate (α-KG), obtained from glutamine (by the sequential actions of GLS1 and GDH, see top right of cartoon), utilizing NADPH provided by the pentose phosphate pathway (PPP) (see top left and center of cartoon), to provide a supply of isocitrate and citrate. In turn, citrate in the cytoplasm is transferred to the mitochondrion via the citrate transporter protein (CPT, SLC25A1), before it is utilized by IDH2 to produce α-KG and NADPH. The latter is required to reduce GSSG and maintain high GSH levels, which ensures mitochondrial ROS levels are restrained and anoikis averted. Thus, IDH1 and IDH2 activities in the different subcellular compartments enable NADPH generated by the PPP, along with high glutamate/glutamine levels, to drive reductive carboxylation of α-KG in the cytoplasm, and so transfer reducing equivalents from the cytoplasm to the mitochondrion.(B) The 10-formyl-tetrahydrofolate (THF) pathway represents a major source of NADPH for a variety of cell lines grown under in vitro cell culture conditions. For melanoma tumor cells to survive the relatively high O2 levels in the bloodstream and then colonize the liver, they increase production of NADPH by augmenting ALDH1L2 protein levels and maintaining levels of MTHFD1; ALDH1L2 (1) and MTHFD1 (2) are located in the mitochondrion and cytoplasm, respectively. The cartoon depicts how high de novo synthesis of serine, derived from glucose and 3-phosphoglycerate (top left-hand side), followed by transport into the mitochondrion, allows donation of a methyl group to THF, yielding 5,10-methylene-THF through a serine hydroxymethyl transferase (SHMT) 2-catalyzed reaction. In turn, 5,10-methylene-THF within the mitochondrion is converted to 10-formyl-THF by MTHFD2, which can in turn be utilized by ALDH1L2 to form NADPH (bottom right-hand side), which maintains GSH levels and prevents excess ROS from accumulating. Alternatively, 10-formyl-THF can be used by MTHFD1L to generate formate, which when transported out of the mitochondrion can be used in reversible MTHFD1-catalyzed reactions to generate 5,10-methylene-THF.
Paper: Oxidative Stress in Cancer. John D. Hayes, et al. Cancer Cell. ;38(2):167-197. PMC7439808, F6
Pathway figure: Reductive Glutamine Metabolism and Serine-Driven Folate Metabolism Suppresses Mitochondrial ROS Accumulation to Support Anchorage-Independent Growth and/or Metastatic Disease
